A KEGG ortholog group

[Pathways]
Wnt signaling pathway (map04310)
Axon guidance (map04360)
Cadherin signaling (map04519)

[Functional classification]
KEGG Orthology (KO) > Brite Hierarchies > Protein families: metabolism > Protein kinases
Enzymes > 2. Transferases > 2.7  Transferring phosphorus-containing groups > 2.7.10  Protein-tyrosine kinases > 2.7.10.1  receptor protein-tyrosine kinase
Protein kinases > Receptor tyrosine kinases (RTK) > RYK family

The ortholog described above: RYK receptor-like tyrosine kinase
KEGG ortholog K05128
Symbol: RYK
EC: 2.7.10.1

[Genes in model organisms]
Homo sapiens (human): RYK
Mus musculus (house mouse): Ryk
Drosophila melanogaster (fruit fly): drl, dnt, Drl-2
Caenorhabditis elegans (nematode): lin-18
Rattus norvegicus (rat): Ryk
Danio rerio (zebrafish): ryk

[References]
Dura JM et al. The Drosophila learning and memory gene linotte encodes a putative receptor tyrosine kinase homologous to the human RYK gene product. FEBS Lett 370:250-4 (1995) PMID:7656987
